Organism: Rattus norvegicus

Receptors in cell-cell communication lists:
- Adgrl1 (Adhesion G protein-coupled receptor L1): listed by ConnectomeDB2025; PMID 21724987, 24273166
- Adgrl2 (Adhesion G protein-coupled receptor L2): listed by ConnectomeDB2025; PMID 24273166
- Adgrl3 (Adhesion G protein-coupled receptor L3): listed by ConnectomeDB2025; PMID 24273166, 32358586, 36746957

Ligand: Tenm2
Protein name: Teneurin-2